MicroRNA in Acromegaly: Involvement in the Pathogenesis and in the Response to First-Generation Somatostatin Receptor Ligands
MicroRNA in Acromegaly: Involvement in the Pathogenesis and in the Response to First-Generation Somatostatin Receptor Ligands. Daniel G. Henriques, et al. Int J Mol Sci. 2022 Aug;23(15):8653. PMC9368811, F1

Classical pathway: miRNA synthesis. (1) miRNA is mostly transcribed by RNA polymerase II through genomic regions. (2) pri-miRNA, a hairpin sequence, is then processed by DROSHA and DGCR8 proteins, which results in pre-miRNA. (3) pre-miRNA is transported to the cytoplasm through Exportin 5. (4) In the cytoplasm, pre-miRNA is processed by Dicer, which removes the terminal loop generating a 19-25nt miRNA. (5) miRNA is incorporated into the RNA-inducing silencing complex (RISC) with Argonaute (AGO) protein that retains one of the strands, the mature miRNA, while the other strand is degraded. (6) Mature miRNA associated with AGO and RISC binds its seed sequence in the target miRNA response element (MRE) in the mRNA. After binding, mRNA translation might be inhibited by two main mechanisms. (7) RISC represses translation or (8) RISC leads to mRNA degradation.

Possible Homo sapiens genes, matched automatically to the figure's text: AGO1, AGO2
